MNXR201507: reaction in the MetaNetX namespace

Reaction: S-adenosyl-L-homocysteine + 1,2-di-(9Z,12Z,15Z-octadecatrienoyl)-sn-glycero-3-phospho-N-methylethanolamine + H(+) = S-adenosyl-L-methionine + 1,2-di-(9Z,12Z,15Z-octadecatrienoyl)-sn-glycero-3-phosphoethanolamine
Mass and charge balanced.
Compounds:
- S-adenosyl-L-homocysteine (MNXM1102167; chebi:57856), C14H20N6O5S, charge 0, SMILES NC1=NC=NC2=C1N=CN2[C@@H]1O[C@H](CSCC[C@H]([NH3+])C(=O)[O-])[C@@H](O)[C@H]1O
- 1,2-di-(9Z,12Z,15Z-octadecatrienoyl)-sn-glycero-3-phospho-N-methylethanolamine (MNXM1376842; chebi:189859), C42H72NO8P, charge 0, SMILES CC/C=C\C/C=C\C/C=C\CCCCCCCC(=O)OC[C@H](COP(=O)([O-])OCC[NH2+]C)OC(=O)CCCCCCC/C=C\C/C=C\C/C=C\CC
- H(+) (MNXM1; mnx:PROTON), H, charge 1, SMILES [H+]
- S-adenosyl-L-methionine (MNXM1363767; chebi:59789), C15H23N6O5S, charge 1, SMILES C[S+](CC[C@H]([NH3+])C(=O)[O-])C[C@H]1O[C@@H](N2C=NC3=C2N=CN=C3N)[C@H](O)[C@@H]1O
- 1,2-di-(9Z,12Z,15Z-octadecatrienoyl)-sn-glycero-3-phosphoethanolamine (MNXM32583; chebi:189858), C41H70NO8P, charge 0, SMILES CC/C=C\C/C=C\C/C=C\CCCCCCCC(=O)OC[C@H](COP(=O)([O-])OCC[NH3+])OC(=O)CCCCCCC/C=C\C/C=C\C/C=C\CC

The same reaction in each source database:
- Rhea 70751: 1,2-di-(9Z,12Z,15Z-octadecatrienoyl)-sn-glycero-3-phosphoethanolamine + S-adenosyl-L-methionine = 1,2-di-(9Z,12Z,15Z-octadecatrienoyl)-sn-glycero-3-phospho-N-methylethanolamine + S-adenosyl-L-homocysteine + H(+)
